5,10-dihydrophenazine (cpd31902) in ModelSEED biochemistry

formula C12H10N2, charge 0, mass 182.224; SMILES c1ccc2c(c1)Nc1ccccc1N2; InChIKey IVURTNNWJAPOML-UHFFFAOYSA-N

MetaCyc CPD-19109; ChEBI 132008

Formed in:
- O2 + H+ + (1R)-1,4,5,10-tetrahydrophenazine-1-carboxylate => CO2 + H2O2 + 5,10-dihydrophenazine (rxn42766)
Consumed in:
- O2 + 5,10-dihydrophenazine => H2O2 + 9,10-diazaanthracene (rxn41356)